enabled by SMY2 Scer
GO-CAM causal activity model. Organism: Saccharomyces cerevisiae S288C.

Activities:
1. protein binding, enabled by SMY2 [PMID 36288698]
   input: CPX-2946 [PMID 36288698]
   occurs in: nucleus [PMID 36288698]
   part of: protein-containing complex disassembly (part of nuclear protein quality control by the ubiquitin-proteasome system (part of regulation of transcription by RNA polymerase II); input CPX-2946) [PMID 36288698]

Gene products: CPX-2946, SMY2